RRN3: pathway-derived functional interactions
Reactome functional interaction network. Organism: Homo sapiens.

- RRN3 is acted on by [activation] CCNE1, CDK2, MLST8, MTOR, RPTOR.
- RRN3 is functionally linked, without direction, to [same complex, shared input] CCNH, CDK7, ERCC2, ERCC3, GTF2H1, GTF2H2, GTF2H3, GTF2H4, GTF2H5, MNAT1, POLR1A, POLR1B, POLR1C, POLR1D, POLR1E, POLR1F, POLR1G, POLR1H, POLR2E, POLR2F, POLR2H, POLR2K, POLR2L, TAF1A, TAF1B, TAF1C, TAF1D, TBP, UBTF.